Pathway figure: AMPAR trafficking during Alzheimer’s disease (AD): early and later phases
Paper: AMPA Receptor Trafficking in Natural and Pathological Aging. Sandra Jurado. Front Mol Neurosci. 2017;10:446. PMC5767248, Figure 3
Automatic matches of the figure's words to Homo sapiens gene names (unchecked): GSK3B, FYN, SMS

Caption: AMPAR trafficking during Alzheimer’s disease (AD): early and later phases. (A) AMPAR trafficking during early phase of neurodegeneration: at early stages soluble Aβ oligomers may activate a NMDAR-dependent pathway that results in increased tau phosphorylation levels and further Aβ synthesis. A plausible candidate to mediate these effects is GSK3β which reduces synaptic transmission and enhances LTD. (B) AMPAR trafficking during later phases of neurodegeneration: combined effects of Aβ and hyperphosphorylated tau prevent LTP expression in altered synapses likely by preventing the action of key protein kinases such as CaMKII and Fyn kinase. Aβ and hyperphosphorylated tau could form synaptotoxic aggregates at the PSD that further aggravate synaptic decay.
